MNXR187200: reaction in the MetaNetX namespace

Reaction: 3-O-methylflavonoids + S-adenosyl-L-homocysteine = S-adenosyl-L-methionine + 3prime-Hydroxy-Flavonoids
Not balanced or not checked.
Compounds:
- 3-O-methylflavonoids (MNXM1101030; seedM:cpd36518)
- S-adenosyl-L-homocysteine (MNXM1102167; chebi:57856), C14H20N6O5S, charge 0, SMILES NC1=NC=NC2=C1N=CN2[C@@H]1O[C@H](CSCC[C@H]([NH3+])C(=O)[O-])[C@@H](O)[C@H]1O
- S-adenosyl-L-methionine (MNXM1363767; chebi:59789), C15H23N6O5S, charge 1, SMILES C[S+](CC[C@H]([NH3+])C(=O)[O-])C[C@H]1O[C@@H](N2C=NC3=C2N=CN=C3N)[C@H](O)[C@@H]1O
- 3prime-Hydroxy-Flavonoids (MNXM484606; seedM:cpd22101)

The same reaction in each source database:
- ModelSEED rxn46987: S-Adenosyl-L-methionine + 3prime-Hydroxy-Flavonoids = S-Adenosyl-homocysteine + 3-O-methylflavonoids
